Integrated ecological roles of phytobacterial extracellular vesicles in plant-associated environments
Toward a better understanding of the ecological roles of extracellular vesicles from plant-associated bacteria. Timothée Zannis-Peyrot, et al. Appl Environ Microbiol. 2025 Dec;91(12). PMC12724322, F1

Integrated ecological roles of phytobacterial extracellular vesicles in plant-associated environments. Phytobacteria release extracellular vesicles (EVs) carrying a complex and heterologous molecular cargo, contributing to key ecological processes involved in interspecies, intraspecies, and inter-kingdom interactions at the plant level. These processes include the following. (1) Plant cell wall degradation and nutrient acquisition (top left, orange): EVs may carry PCWDE-like facilitating the degradation of lignin or HCA derivatives, ensuring nutrient acquisition. (2) Virulence and pathogenicity (bottom left, blue): EVs can deliver virulence-associated proteins, such as T2SS effectors and PCWDE-like enzymes, that contribute to cell wall degradation and tissue colonization. (3) Plant immune modulation (bottom left, green): EV cargo might also harbor MAMPs, T3SS effectors, and other virulence factors involved in plant immune modulation. In some documented cases, bacterial EV inoculation leads to induction of MAPK signaling pathway and expression of WRKY transcription factors, leading to SAR establishment. In inoculated cells, some specific effectors and MAMPs carried by EVs can also induce HR. (4) Cross-kingdom RNA interference (RNAi) (top right, pink): EVs can transport regulatory sRNA associated with RBP (i.e. Hfq) that may lead to suppression of host mRNA expression via RNAi pathways involving AGO proteins. (5) Horizontal gene transfer (HGT) (middle right, brown): EVs may mediate the transfer of mobile genetic elements such as GIs from one bacteria cell to another, contributing to the acquisition of new specific traits representing an interest in the plant-environment. (6) Communication within microbial communities (bottom right, light blue): EVs can deliver QS signal molecules and toxins usually transferred via the contact-dependent T6SS. These molecules are generally involved in bacterial communication and can shape microbial community composition in the plant microbiome. PCWDE, plant cell wall-degrading enzymes; HCA, hydroxycinnamic acids; MAMPs, microbe-associated molecular patterns; LRR-RLKs, leucine-rich repeat receptor-like protein kinases; HR, hypersensitive response; SAR, systemic acquired resistance; RNAi, RNA interference; RBP, RNA-binding proteins; sRNA, small RNA; AGO, argonaute protein; HGT, horizontal gene transfer; GIs, genomic islands; QS, quorum sensing; T2SS-T3SS-T6SS: Type 2-3-6 secretion system(s)
